Coenzyme B12 biosynthesis

Functional roles, each with the reactions it catalyses.

Nicotinate-nucleotide--dimethylbenzimidazole phosphoribosyltransferase (EC 2.4.2.21)
  Nicotinate ribonucleotide + Dimethylbenzimidazole <=> H+ + Niacin + alpha-Ribazole 5'-phosphate (rxn02897)
Alpha-ribazole-5'-phosphate phosphatase (EC 3.1.3.73)
  H2O + alpha-Ribazole 5'-phosphate => Phosphate + alpha-Ribazole (rxn03150)
Cobalamin synthase
  alpha-Ribazole + Adenosylcobinamide-GDP <=> 2 H+ + GMP + Calomide (rxn03538)
Cobalt-precorrin-6y C15-methyltransferase [decarboxylating] (EC 2.1.1.-)
  2 S-Adenosyl-L-methionine + Precorrin 6B <=> CO2 + 2 S-Adenosyl-homocysteine + 2 H+ + Precorrin 8 (rxn03491)
  S-Adenosyl-L-methionine + Cobalt-precorrin 7 => CO2 + S-Adenosyl-homocysteine + Cobalt-precorrin 8 (rxn07589)
Cobalt-precorrin-6y C5-methyltransferase (EC 2.1.1.-)
  2 S-Adenosyl-L-methionine + Precorrin 6B <=> CO2 + 2 S-Adenosyl-homocysteine + 2 H+ + Precorrin 8 (rxn03491)
  S-Adenosyl-homocysteine + H+ + Cobalt-precorrin 7 => S-Adenosyl-L-methionine + Cobalt-precorrin 6B (rxn07588)
Cobalt-precorrin-8x methylmutase (EC 5.4.1.2)
  2 H+ + Precorrin 8 <=> Hydrogenobyrinate (rxn03512)
  H+ + Cobalt-precorrin 8 <=> Cobyrinate (rxn04052)
Cobyrinic acid A,C-diamide synthase
  2 H2O + 2 ATP + 2 L-Glutamine + Cobyrinate <=> 2 ADP + 2 Phosphate + 2 L-Glutamate + 2 H+ + Cob(II)yrinate diamide (rxn06979)
  H2O + 2 ATP + 2 L-Glutamine + Hydrogenobyrinate <=> 2 ADP + PPi + 2 L-Glutamate + H+ + Hydrogenobyrinate diamide (rxn11544)
Aerobic cobaltochelatase CobS subunit (EC 6.6.1.2)
  H2O + ATP + Co2+ + Hydrogenobyrinate diamide <=> ADP + Phosphate + 2 H+ + Cob(II)yrinate diamide (rxn10476)
Aerobic cobaltochelatase CobT subunit (EC 6.6.1.2)
  H2O + ATP + Co2+ + Hydrogenobyrinate diamide <=> ADP + Phosphate + 2 H+ + Cob(II)yrinate diamide (rxn10476)
5,6-dimethylbenzimidazole synthase, flavin destructase family
  FMNH2 + 2 Cob(II)yrinate diamide => FMN + 3 H+ + 2 Cob(I)yrinate diamide (rxn11650)
Cob(I)alamin adenosyltransferase (EC 2.5.1.17)
  ATP + 2 H+ + Cob(I)yrinate diamide <=> Triphosphate + Adenosyl cobyrinate diamide (rxn03535)
  ATP + H+ + Cobinamide => Triphosphate + Adenosyl cobinamide (rxn05029)
Cob(I)alamin adenosyltransferase PduO (EC 2.5.1.17)
  ATP + 2 H+ + Cob(I)yrinate diamide <=> Triphosphate + Adenosyl cobyrinate diamide (rxn03535)
  ATP + H+ + Cobinamide => Triphosphate + Adenosyl cobinamide (rxn05029)
Cobyric acid synthase
  4 H2O + 4 ATP + 4 L-Glutamine + Adenosyl cobyrinate diamide => 4 ADP + 4 Phosphate + 4 L-Glutamate + 6 H+ + Adenosylcobyric acid (rxn03540)
Adenosylcobinamide amidohydrolase (EC 3.5.1.90)
  1-Aminopropan-2-ol + Adenosylcobyric acid <=> H2O + Adenosyl cobinamide (rxn03541)
Adenosylcobinamide-phosphate guanylyltransferase (EC 2.7.7.62)
  ATP + Adenosyl cobinamide <=> ADP + H+ + Adenosyl cobinamide phosphate (rxn03536)
  GTP + H+ + Adenosyl cobinamide phosphate <=> PPi + Adenosylcobinamide-GDP (rxn03537)
  GTP + Adenosyl cobinamide <=> GDP + H+ + Adenosyl cobinamide phosphate (rxn04413)
Cobalt-precorrin-6x reductase (EC 1.3.1.54)
  NADP + Precorrin 6B <=> NADPH + H+ + Precorrin 6A (rxn03492)
  NADPH + 2 H+ + Cobalt-precorrin 6 <=> NADP + Cobalt-precorrin 6B (rxn04050)
Sirohydrochlorin cobaltochelatase (EC 4.99.1.3)
  Co2+ + Sirohydrochlorin <=> 2 H+ + Cobalt-precorrin 2 (rxn04045)
Sirohydrochlorin cobaltochelatase CbiK (EC 4.99.1.3)
  Co2+ + Sirohydrochlorin <=> 2 H+ + Cobalt-precorrin 2 (rxn04045)
Cobalt-precorrin-2 C20-methyltransferase (EC 2.1.1.130)
  S-Adenosyl-L-methionine + Precorrin 2 <=> S-Adenosyl-homocysteine + H+ + Precorrin 3A (rxn02775)
  S-Adenosyl-L-methionine + H+ + Cobalt-precorrin 2 <=> S-Adenosyl-homocysteine + Cobalt-precorrin 3 (rxn04046)
Cobalt-precorrin-3b C17-methyltransferase
  S-Adenosyl-L-methionine + Precorrin 3B <=> S-Adenosyl-homocysteine + 2 H+ + Precorrin 4 (rxn03513)
  S-Adenosyl-homocysteine + H+ + Cobalt-precorrin 4 => S-Adenosyl-L-methionine + Cobalt-precorrin 3 (rxn04047)
Cobalt-precorrin-4 C11-methyltransferase (EC 2.1.1.133)
  S-Adenosyl-L-methionine + Precorrin 4 <=> S-Adenosyl-homocysteine + H+ + Precorrin 5 (rxn03514)
  S-Adenosyl-L-methionine + H+ + Cobalt-precorrin 4 <=> S-Adenosyl-homocysteine + Cobalt-precorrin 5 (rxn04048)
Cobalamin biosynthesis protein CbiG
  H2O + Cobalt-precorrin 5 <=> Acetaldehyde + Cobalt-precorrin 5B (rxn07586)
Cobalt-precorrin-6 synthase, anaerobic
  S-Adenosyl-L-methionine + Cobalt-precorrin 5B <=> S-Adenosyl-homocysteine + 2 H+ + Cobalt-precorrin 6 (rxn07587)
L-threonine 3-O-phosphate decarboxylase (EC 4.1.1.81)
  H+ + L-Threonine phosphate => CO2 + (R)-1-Aminopropan-2-yl phosphate (rxn04385)
Adenosylcobinamide-phosphate synthase
  ATP + (R)-1-Aminopropan-2-yl phosphate + Adenosylcobyric acid <=> ADP + Phosphate + H+ + Adenosyl cobinamide phosphate (rxn04384)
  ATP + 1-Aminopropan-2-ol + Adenosylcobyric acid <=> ADP + Phosphate + H+ + Adenosyl cobinamide (rxn05054)
Uroporphyrinogen-III methyltransferase (EC 2.1.1.107)
  S-Adenosyl-L-methionine + UroporphyrinogenIII <=> S-Adenosyl-homocysteine + H+ + Precorrin 1 (rxn05005)
  S-Adenosyl-L-methionine + Precorrin 1 <=> S-Adenosyl-homocysteine + Precorrin 2 (rxn05006)
Cobalamin biosynthesis protein CobG
  0.5 O2 + H+ + Precorrin 3A <=> Precorrin 3B (rxn11545)
Precorrin-6A synthase (EC 2.1.1.152)
  H2O + S-Adenosyl-L-methionine + Precorrin 5 <=> S-Adenosyl-homocysteine + Acetate + 2 H+ + Precorrin 6A (rxn03534)
Cob(II)alamin reductase
  NAD + 2 Cbl <=> NADH + 2 Vitamin B12r (rxn00074)
Vitamin B12 ABC transporter, ATPase component BtuD
  H2O [inside] + ATP [inside] + Vitamin B12 [outside] => ADP [inside] + Phosphate [inside] + H+ [inside] + Vitamin B12 [inside] (rxn05187)
  H2O [inside] + ATP [inside] + Vitamin B12r [outside] => ADP [inside] + Phosphate [inside] + H+ [inside] + Vitamin B12r [inside] (rxn05515)
  H2O [inside] + ATP [inside] + Cbl [outside] => ADP [inside] + Phosphate [inside] + H+ [inside] + Cbl [inside] (rxn10147)
Vitamin B12 ABC transporter, B12-binding component BtuF
  H2O [inside] + ATP [inside] + Vitamin B12 [outside] => ADP [inside] + Phosphate [inside] + H+ [inside] + Vitamin B12 [inside] (rxn05187)
  H2O [inside] + ATP [inside] + Vitamin B12r [outside] => ADP [inside] + Phosphate [inside] + H+ [inside] + Vitamin B12r [inside] (rxn05515)
  H2O [inside] + ATP [inside] + Cbl [outside] => ADP [inside] + Phosphate [inside] + H+ [inside] + Cbl [inside] (rxn10147)
Vitamin B12 ABC transporter, permease component BtuC
  H2O [inside] + ATP [inside] + Vitamin B12 [outside] => ADP [inside] + Phosphate [inside] + H+ [inside] + Vitamin B12 [inside] (rxn05187)
  H2O [inside] + ATP [inside] + Vitamin B12r [outside] => ADP [inside] + Phosphate [inside] + H+ [inside] + Vitamin B12r [inside] (rxn05515)
  H2O [inside] + ATP [inside] + Cbl [outside] => ADP [inside] + Phosphate [inside] + H+ [inside] + Cbl [inside] (rxn10147)
Outer membrane vitamin B12 receptor BtuB
  H2O [inside] + ATP [inside] + Cbl [outside] => ADP [inside] + Phosphate [inside] + H+ [inside] + Cbl [inside] (rxn10147)

Class: Cofactors, Vitamins, Prosthetic Groups, Pigments > Tetrapyrroles